Cholesterol, LDL
Gallus gallus, Comparative Toxicogenomics Database, MeSH D008078

Effects on cell and tissue processes:
- [bisphenol A affects cholesterol metabolic process] which results in increased abundance of Cholesterol, LDL, in Serum (PMID 37454720)
- [bisphenol A affects cholesterol metabolic process] which results in increased abundance of Cholesterol, LDL, in Liver (PMID 37454720)
